Pathway figure: Breast Cancer Therapeutics and Biomarkers: Past, Present, and Future Approaches
Paper: Breast Cancer Therapeutics and Biomarkers: Past, Present, and Future Approaches. Jason Schick, et al. Breast Cancer (Auckl). 2021;15:1178223421995854. PMC8100889, F3
Text mining of the figure suggests these Homo sapiens genes: KLHL27, MICA, CDK6, CDK4, BRCA1

Caption: Schematic diagram depicting sites of action of prominent drugs affecting principal pathways associated with breast cancer: (A) aromatase is the enzyme that catalyzes the conversion of androgens to estrogens. AIs inhibit the enzyme, therefore reducing the levels of estrogen which is needed for ER+ cancer cells growth. SERMs (ER antagonism) act as estrogen receptor antagonists in breast tissue. SERD (fulvestrant) is an ER antagonist leading to degradation and downregulation of ER. Zoledronate is a direct γδ T cell stimulator and also leads to accumulation of IPP in cancer cells leading to stimulation and activation of γδ T cell via γδ TCR recognition of phosphoantigens presented by butyrophilin 3A1 (BTN3A1) on the BC target cells and/or interaction of MICA with NKG2D. The immune response of γδ T cells can be via stimulatory and regulatory effects on other components of the immune system (secretion of cytokines or direct antigen presentation) and via direct cytotoxicity (through perforin-granzymes). Monoclonal antibodies: (B) PARP inhibitors lead to PARP inhibition and PARP trapping at sites of DNA damage. PARP acts as damage recognition repair protein for initiation of base excision repair of DNA SSB. PARP inhibition causes inability to repair and accumulation of SSB, leading to DSBs, which in cells with BRCA1/2 mutation cannot be fixed and accumulate ultimately triggering cell death. CDK4/6 inhibitors prevent DNA replication by arresting progression from the G1 to the S phase of the cell cycle. mAbs inhibit activation of the signaling pathway of HER involved in promoting cell growth and opposing apoptosis. Pertuzumab inhibits HER2 dimerization; trastuzumab prevents cleavage of the extracellular domain of the HER2 receptor, which leads to the formation of a truncated form of HER2 (p95HER2). p95HER2, which contains tyrosine kinase activity, can form constitutively active stable homodimers. PI3K inhibitor (alpelisib) selectively inhibits the p110α catalytic subunit of PI3K interrupting both AKT-dependent and AKT-independent PI3K signaling pathways. HDAC inhibitors block the enzyme, resulting in hyperacetylation of histones, relaxation of the chromatin, and allowing for higher transcription of the DNA. Tyrosine kinase inhibitors: tucatinib, lapatinib, neratinib are homologous of the adenosine triphosphate (ATP) that act by competing for the ATP-binding domain of protein kinases preventing phosphorylation and subsequent activation of the signal transduction pathways, leading to apoptosis and decreasing cellular proliferation. Moreover, TKIs target other kinase receptors due to the homology that they share with the EGFR family in the catalytic domain. (C) Anthracyclines: doxorubicin and epirubicin inhibit cancer through multiple pathways: to intercalate within DNA base pairs, causing breakage of DNA strands and inhibition of both DNA and RNA synthesis. Doxorubicin inhibits the enzyme topoisomerase II (TopII), causing DNA damage and induction of apoptosis—also cause ROS-mediated oxidative damage to DNA, further limiting DNA synthesis. Alkylating agents: cyclophosphamide (a nitrogen mustard compound), carboplatin and cisplatin (platinum-containing compounds) develop cytotoxic effects mainly due to substitution of alkyl groups for hydrogen atoms on DNA, resulting in the formation of cross-links within the DNA chain and thereby resulting in misreading of the DNA code and the inhibition of DNA, RNA, and protein synthesis and the triggering apoptosis in rapidly proliferating tumor cells. Taxanes: paclitaxel and docetaxel stabilize microtubules act mainly by binding to beta-tubulin, enhancing its proliferation and stabilizing its conformation. Doing so inhibits the proper assembly of microtubules into the mitotic spindle, arresting the cell cycling during G2/M. conferring enhanced survival.AI indicates aromatase inhibitor; AKT, serine/threonine-protein kinase 1 (also known as PKB); ATP, adenosine triphosphate; BC, breast cancer; BRCA, breast cancer gene; CDK, cyclin-dependent kinase; DSB, double-strand breaks; EGFR, epidermal growth factor receptor; ER, estrogen receptor; ERE, estrogen-responsive element; ERK, extracellular signal-regulated kinase; HAT, histone acetyl transferase; HDAC, histone deacetylase; HER2, human epidermal growth factor receptor 2; IPP, isopentenyl pyrophosphate; MHC, major histocompatibility complex; MICA, MHC Class I polypeptide-related sequence type A; mTOR, mechanistic target Of rapamycin; PARP, poly ADP-ribose polymerase; PI3K, phosphatidylinositol-4,5-bisphosphate 3-kinase; RE, responsive element; ROS, reactive oxygen species; SERD, selective estrogen receptor degrader; SERM, selective estrogen receptor modulator; SSB, single-strand break; TF, transcription factor; TIL, tumor-infiltrating lymphocytes; TKI, tyrosine kinase inhibitor; γδ TCR, gamma delta T cell receptor.
